Compound: Tigloidine
KEGG compound C10868

Properties
  Formula: C13H21NO2
  Exact mass: 223.1572
  Mol weight: 223.31

Classification
  Phytochemical compounds > Alkaloids > Alkaloids derived from ornithine > Tropane alkaloids

Cross-references
  CAS: 495-83-0
  PubChem: 13051
  KNApSAcK: C00025557
  NIKKAJI: J6.998A
